GLUK2-GLUK3 glutamate ionotropic kainate-type receptor complex
Organism: Homo sapiens
Complex Portal accession: CPX-8553
Also called: GRIK2/3 receptor complex; GluK2/K3 receptor complex; KAR receptor complex; Glutamate receptor complex
Assembly: Heterotetramer

An ionotropic glutamate receptor which localizes either post-synaptically to drive synaptic depolarization or pre-synaptically to regulate neurotransmitter release. Belonging to the kainate-type glutamate receptors (KARs) sub-family, GluKs are ligand-gated cation channels activated by the neurotransmitter l-glutamate. GluKs play complex roles in neural development and CNS function.

Properties: Binding to L-glutamate results in a conformational change which leads to the opening of the cation channel. This causes the conversion of a chemical signal into an electrical impulse and an influx of calcium and sodium ions, leading to membrane depolarization. The receptor then desensitizes rapidly and enters a transient inactive state, characterized by the presence of the bound agonist. GLUK2-GLUK3 tetramers may form in a stoichiometric combination of 2:2, 3:1 or 1:3.

Gene Ontology: kainate selective glutamate receptor complex (GO:0032983); glutamate binding (GO:0016595); glutamate receptor signaling pathway (GO:0007215); glutamatergic synapse (GO:0098978); kainate selective glutamate receptor activity (GO:0015277)

Components:
1. GRIK2 (Glutamate receptor ionotropic, kainate 2, UniProt Q13002), 3 copies
2. GRIK3 (Glutamate receptor ionotropic, kainate 3, UniProt Q13003), 3 copies

Evidence: biological system reconstruction evidence based on orthology evidence used in manual assertion (ECO:0005544)
References: PMID 34706237